NSMCE1: innate immunity interactions
Curated in InnateDB. Organism: Homo sapiens.

ZNF597 interacts with NSMCE1 (physical association). anti tag coimmunoprecipitation, epithelial cell, embryonic kidney cell line, PMID 26186194